Regulon: HrcA regulon
Organism: Paenibacillus sp. JDR-2
Source: RegPrecise 3
Regulator type: Transcription factor
Regulation mode: repressor
Size: 6 genes in 3 operons
Method: comparative genomics reconstruction; positions are relative to the first gene's start codon
Biological process: Heat shock response
Effector: Heat shock
Regulator family: HrcA
Regulator locus tag: Pjdr2_2205
Regulog: HrcA - Bacillales

Regulated operons:
Operon htpG
  Site: TTAGCACTCCAACACGGAGAGTGCTAA at -64 (score 7)
  htpG (Pjdr2_5425): Heat shock chaperone protein 90
Operon hrcA-grpE-dnaK
  Site: TTAGCACTCGGGCCTAATGAGTGCTAA at -62 (score 7.2)
  hrcA (Pjdr2_2205): Heat-inducible transcription repressor HrcA
  grpE (Pjdr2_2206): Heat shock protein GrpE
  dnaK (Pjdr2_2207): Chaperone protein DnaK
Operon groES-groEL
  Site: TTAGCACTTCAAGCTTACGAGTGCTAA at -70 (score 6.8)
  groES (Pjdr2_1050): Co-chaperonin GroES (HSP10 family)
  groEL (Pjdr2_1051): Chaperonin GroEL (HSP60 family)
